EC 3.5.4.37: double-stranded RNA adenine deaminase (BRENDA) (part 2 of 2)
Reaction: adenine in double-stranded RNA + H2O = hypoxanthine in double-stranded RNA + NH3

Function (continued):
- physiological function (the enzyme is involved in RNA editing in order to generate many different mRNAs from the same gene, increasing the transcriptome and then the proteome. The most frequent RNA editing mechanism in mammals involves the conversion of specific adenosines into inosines by the ADAR family of enzymes. This editing event can change both the sequence and the secondary structure of RNA molecules, with important consequences on both the final proteins and regulatory RNAs. Alteration in RNA editing has been connected to numerous human pathologies and is important in tumor progression. RNA editing on non-coding RNA can affect the secondary (and consequently the tertiary) structure of the RNAs and then modulate and/or prevent RNA-protein and RNA-RNA interactions. RNA editing on non-coding portions of the transcripts could influence splicing, localization, stability and translation efficiency of the transcripts); Homo sapiens [Gallo 2008]
- physiological function (the enzyme is proposed to contribute to the adaptation of equine infectious anemia virus from horses to donkeys); Equus asinus asinus [Tang 2016]
- physiological function (the majority of editing in mouse embryo fibroblasts is carried out by ADAR1. ADAR1 p150 as the major A-to-I editor in mouse embryo fibroblasts, acts as a feedback suppressor of innate immune responses otherwise triggered by self-RNAs possessing regions of double-stranded character); Mus musculus [George 2016]

Expression:
- up-regulated (ADAR1 and ADAR2 are expressed at low levels in the fetal brain, and increase gradually over time. High expression levels were maintained into adulthood); Mus musculus [Jacobs 2009]
- up-regulated (ADAR1 is interferon-inducible, ADAR2 is constitutively expressed); Homo sapiens [Samuel 2011]
- up-regulated (CiADAR1 mRNA expression is rapidly and significantly elevated after dsRNA (poly(I:C)) stimulation); Ctenopharyngodon idella [Yang 2012]
- up-regulated (isoform ADAR1L is induced by interferon gamma or HIV-1 infection in primary macrophages but not in primary CD4 T cells); Homo sapiens [Weiden 2014]
- up-regulated (isoform P110 is constitutively expressed in cells. In early mouse embryos, isoform P110 is expressed on day 10.5, but P150 was not expressed until day 15); Mus musculus [Wang 2011]
- up-regulated (mRNA expression of CiADAR1 is significantly upregulated and reaches peak at 24 h post grass carp reovirus challenge in vivo and in vitro); Ctenopharyngodon idella [Yang 2012]
- up-regulated (significantly induced in response to the stresses of salinity and heat-shock); Artemia parthenogenetica [Dai 2016]
- up-regulated (the dADAR expression pattern is determined by in situ hybridization to whole Drosophila embryos of various developmental stages. A low level of nonspecific staining is seen in early stage 13 embryos (end of germ-band retraction), specific staining is seen by late stage 13 after condensation of the ventral nerve cord occurs. Staining then proceedes to intensify within the central nervous system, reaching high levels in the embryonic ventral nerve cord and brain by stage 16); Drosophila melanogaster [Palladino 2000]

Localisation:
- cytoplasm (full-length and N-terminally truncated forms of ADAR1 are simultaneously expressed in HeLa cells. Because the N-terminus of ADAR1 contains a nuclear export signal, the full-length protein (150000 Da) localizes predominantly in the cytoplasm, whereas the N-terminally truncated forms (110000 Da) are exclusively nuclear and accumulate in the nucleolus. In living cells, editing might be regulated by the intracellular compartmentalization of editing enzymes. ADAR1 shuttles between the nucleolus, the nucleoplasm and the cytoplasm); Homo sapiens [Desterro 2003]
- cytoplasm (the ADAR1 p150 protein is found in both the cytoplasm and the nucleus, whereas the p110 protein localizes predominantly if not exclusively to the nucleus); Homo sapiens [Samuel 2011]
- cytosol (two major isoforms of ADAR1, P150 and P110, named following their molecular weights, are yielded by different RNA splicings. The 150 kDa isoform, translated from exon 1a, is the full length protein that is mainly distributed in the cytosol. The 110 kDa isoform, coded by other alternative first exons and lacking the Z-DNA binding domains, is mainly located in the cell nucleus); Mus musculus [Wang 2011]
- nucleolus (ADAR2 localizes exclusively to the nucleus and accumulates in the nucleolus. In living cells, editing might be regulated by the intracellular compartmentalization of editing enzymes. ADAR2 shuttles between the nucleolus and the nucleoplasm); Homo sapiens [Desterro 2003]
- nucleolus (full-length and N-terminally truncated forms of ADAR1 are simultaneously expressed in HeLa cells. Because the N-terminus of ADAR1 contains a nuclear export signal, the full-length protein (150000 Da) localizes predominantly in the cytoplasm, whereas the N-terminally truncated forms (110000 Da) are exclusively nuclear and accumulate in the nucleolus. In living cells, editing might be regulated by the intracellular compartmentalization of editing enzymes. ADAR1 shuttles between the nucleolus, the nucleoplasm and the cytoplasm); Homo sapiens [Desterro 2003]
- nucleus; Homo sapiens [Wong 2002]
- nucleus (nuclear extract); Mus musculus [Cho 2003]
- nucleus (the ADAR1 p150 protein is found in both the cytoplasm and the nucleus, whereas the p110 protein localizes predominantly if not exclusively to the nucleus); Homo sapiens [Samuel 2011]
- nucleus (two major isoforms of ADAR1, P150 and P110, named following their molecular weights, are yielded by different RNA splicings. The 150 kDa isoform, translated from exon 1a, is the full length protein that is mainly distributed in the cytosol. The 110 kDa isoform, coded by other alternative first exons and lacking the Z-DNA binding domains, is mainly located in the cell nucleus); Mus musculus [Wang 2011]

Source tissue:
- alveolar macrophage; Homo sapiens [Weiden 2014]
- astrocytoma cell; Homo sapiens [Galeano 2013]
- blood (high expression); Ctenopharyngodon idella [Yang 2012]
- brain; Mus musculus, Homo sapiens [Cho 2003, Morse 2002]
- brain (ubiquitously expressed in most tissues but is most abundant in the brain); Homo sapiens [Samuel 2011]
- bronchoalveolar lavage; Homo sapiens [Weiden 2014]
- cerebral cortex (spatiotemporal expression patterns for ADAR1 and ADAR2 in mouse forebrain. ADAR1 and ADAR2 are broadly distributed in most regions of the mouse forebrain, including the cerebral cortex, hippocampus, and diencephalon. High expression levels are maintained into adulthood. ADAR1 and ADAR2 are expressed in neurons but not astrocytes. ADAR1 mRNA has its lowest expression in the choroid plexus, cortex and hippocampus, while ADAR2 mRNA is least expressed in the cortex and hippocampus, with increased expression in the thalamus); Mus musculus [Jacobs 2009]
- diencephalon; Mus musculus [Jacobs 2009]
- egg; Xenopus laevis [Hough 1994]
- embryo; Mus musculus [Hartner 2004]
- embryo (expressed abundantly in post-diapause embryo); Artemia parthenogenetica [Dai 2016]
- embryonic fibroblast; Mus musculus [George 2016]
- forebrain (spatiotemporal expression patterns for ADAR1 and ADAR2 in mouse forebrain. ADAR1 and ADAR2 are broadly distributed in most regions of the mouse forebrain, including the cerebral cortex, hippocampus, and diencephalon. High expression levels are maintained into adulthood. ADAR1 and ADAR2 are expressed in neurons but not astrocytes. ADAR1 mRNA has its lowest expression in the choroid plexus, cortex and hippocampus, while ADAR2 mRNA is least expressed in the cortex and hippocampus, with increased expression in the thalamus); Mus musculus [Jacobs 2009]
- glioblastoma cell; Homo sapiens [Tomaselli 2015, Zhou 2019]
- glioblastoma cell (ADAR2-editing activity inhibits glioblastoma growth through the modulation of the CDC14B/Skp2/p21/p27 axis); Homo sapiens [Galeano 2013]
- glioma cell line; Homo sapiens [Li 2015]
- HEK-293 cell; Homo sapiens [Wong 2002, Li 2009, Zhou 2019]
- HeLa cell; Homo sapiens [Cho 2003, Desterro 2003, O'Connell 1998, Li 2009]
- HeLa cell (full-length and N-terminally truncated forms of ADAR1 are simultaneously expressed in HeLa cells owing to the usage of alternative starting methionines); Homo sapiens [Desterro 2003]
- helper T-lymphocyte; Homo sapiens [Weiden 2014]
- hippocampus; Mus musculus [Jacobs 2009]
- kidney (low expression in head kidney tissues); Ctenopharyngodon idella [Yang 2012]
- liver (embryonic); Mus musculus [Hartner 2004]
- lung; Homo sapiens [Weiden 2014]
- lung cancer cell; Homo sapiens [Zhou 2019]
- macrophage; Homo sapiens [Weiden 2014]
- muscle (low expression); Ctenopharyngodon idella [Yang 2012]
- nervous system (dADAR is expressed in the developing nervous system); Drosophila melanogaster [Palladino 2000]
- neuron; Mus musculus [Jacobs 2009]
- spleen (high expression); Ctenopharyngodon idella [Yang 2012]
- thymus; Bos taurus [O'Connell 1998]

Variants:
- exchange of deaminase domains between ADAR1 and ADAR2 shows that this domain plays a dominant role in defining the substrate specificity of the resulting enzyme; Homo sapiens [Wong 2001]
- mutations for ADAR1 and ADAR2 within the double-stranded RNA binding domains, that result in the total loss of all binding for long and short dsRNA. These dsRNA binding-deficient ADARs nevertheless dimerize identically to their wild type counterparts, revealing that ADAR dimerization is not mediated by dsRNA. Two monomers with functional double-stranded RNA binding domains are required by a dimer for dsRNA binding and A to I editing activities; Homo sapiens [Valente 2007]
- E861A (editing-deficient knock-in mutation. Adar1(E861A/E861A) embryos die at embryonic day 13.5, with activated interferon and double-stranded RNA-sensing pathways); Mus musculus [Liddicoat 2015]

Subunits:
- x * 110000, isoform ADAR1S, SDS-PAGE; Homo sapiens [Weiden 2014]
- x * 12000, the purified monomeric enzyme form is active, but it is not known if the enzyme functions strictly as a monomer, it may dimerize in the presence of substrate or associate in crude mixture with other cellular constituents, SDS-PAGE; Xenopus laevis [Hough 1994]
- x * 150000, isoform ADAR1L, SDS-PAGE; Homo sapiens [Weiden 2014]
- dimer (2 * 150000, ADAR1 forms a stable enzymatically active homodimer complex, SDS-PAGE); Homo sapiens [Cho 2003]
- dimer (2 * 90000, ADAR2 forms a stable enzymatically active homodimer complex, SDS-PAGE); Homo sapiens [Cho 2003]
- dimer (ADAR1 and ADAR2 form respective homodimers, and this association is essential for their enzymatic activities. ADAR dimerization independent of their binding to dsRNA); Homo sapiens [Valente 2007]
- monomer (1 * 98100); Homo sapiens [Macbeth 2007]

Molecular weight:
- 110000 Da (x * 110000, isoform ADAR1S, SDS-PAGE); Homo sapiens [Weiden 2014]
- 12000 Da (x * 12000, the purified monomeric enzyme form is active, but it is not known if the enzyme functions strictly as a monomer, it may dimerize in the presence of substrate or associate in crude mixture with other cellular constituents, SDS-PAGE); Xenopus laevis [Hough 1994]
- 120000 Da (gel filtration); Xenopus laevis [Hough 1994]
- 150000 Da (2 * 150000, ADAR1 forms a stable enzymatically active homodimer complex, SDS-PAGE); Homo sapiens [Cho 2003]
- 150000 Da (x * 150000, isoform ADAR1L, SDS-PAGE); Homo sapiens [Weiden 2014]
- 180000 Da (gel filtration); Homo sapiens [Cho 2003]
- 300000 Da (gel filtration); Homo sapiens [Cho 2003]
- 90000 Da (2 * 90000, ADAR2 forms a stable enzymatically active homodimer complex, SDS-PAGE); Homo sapiens [Cho 2003]
- 98100 Da (gel filtration); Homo sapiens [Macbeth 2007]

pH optimum:
- 6-8.5 (Tris or phosphate buffer); Xenopus laevis [Hough 1994]
- 7 (assay at); Homo sapiens, Mus musculus [Cho 2003]
- 7.5 (assay at); Homo sapiens [Veliz 2003]
- 7.8 (assay at); Rattus norvegicus [Dawson 2004]
- 8 (assay at); Rattus norvegicus [Källman 2003]

Temperature optimum:
- 30 °C (assay at); Homo sapiens, Mus musculus, Rattus norvegicus [Veliz 2003, Cho 2003, Källman 2003]
- 37 °C (assay at); Rattus norvegicus [Dawson 2004]

Crystal structure:
- the proteolytically defined Z-DNA binding domain Za of adenosine deaminase type 1 is crystallized in complex with the DNA oligomer d(TCGCGCG). The crystals are obtained from a solution containing ammonium sulfate as precipitating agent and belong to the tetragonal space group P4212; Homo sapiens [Schwartz 1999]

Cloning:
- equine ADAR1 (eADAR1) cDNA is cloned from mRNA extracted from eMDMs and expressed using the adenoviral expression vector pDC315; Equus sp. [Tang 2015b]
- expressed in HEK-293T cells; Equus caballus [Tang 2015a]
- expressed in Pichia pastoris; Drosophila melanogaster [Palladino 2000]
- expression in Pichia pastoris; Rattus norvegicus [Dawson 2004]
- expression in Saccharomyces cerevisiae; Homo sapiens [Lehmann 2000]
- expression in Sf9 cells; Homo sapiens, Mus musculus [Cho 2003, Valente 2007]
- full-length human ADAR2 is overexpressed in Saccharomyces cerevisiae; Homo sapiens [Veliz 2003]
- large-scale overexpression in Saccharomyces cerevisiae with an N-terminal histidine tag that is cleaved by the tobacco etch virus protease; Homo sapiens [Macbeth 2007]
- overexpression in Escherichia coli and Pichia pastoris, advantages of using Pichia pastoris for overexpression, large scale expression; Homo sapiens [O'Connell 1998]
- the Z-DNA binding domain is expressed as a C-terminal glutathione S-transferase fusion in Escherichia coli using a pGEX-5X1 cloning vector; Homo sapiens [Herbert 1997]

Application:
- drug development (ADAR1 is a potential therapeutic target in a subset of cancers); Homo sapiens [Gannon 2018]
- drug development (the enzyme (ADAR1) promotes the Zika virus replication by inhibiting the activation of protein kinase PKR. The enzyme can be a potential target of antiviral drugs); Homo sapiens [Zhou 2019]
- medicine (ADAR2 is a promising target for an anti-tumoral strategy, since ADAR2 alone can simultaneously modulate more than one miRNA and cellular pathway altered in cancer cells); Homo sapiens [Tomaselli 2015]
- medicine the levels of RNA editing by ADAR1 can serve as new tools for diagnosis in cancer stem cell-related illnesses. In situations where ADAR1 overexpression contributes to disease progression, as in several cancers, or where ADAR1 interacts with other proteins in editing-independent manners, inhibition of ADAR1 could potentially be another strategy in treatment; Homo sapiens [Song 2016]

Names used:
- ADAR; Mus musculus, Drosophila melanogaster, Homo sapiens, Caenorhabditis elegans, Artemia parthenogenetica [Cho 2003, Hundley 2010, Dai 2016]
- ADAR1; Mus musculus, Homo sapiens, Xenopus laevis, Rattus norvegicus, Equus caballus, Equus asinus asinus, Equus sp. [Jacobs 2009, Cho 2003, Hartner 2004, Valente 2007, Desterro 2003, Lehmann 1999, Nie 2005, Källman 2003, XuFeng 2009, Wong 2002, Riedmann 2008, Hundley 2010, Li 2009, Samuel 2011, Qiu 2013, Weiden 2014, Tang 2015a, Tang 2016, Song 2016, George 2016, Samuel 2019, Zhou 2019, Gannon 2018, Wang 2015, Liddicoat 2015]
- ADAR1; further papers [Tang 2015b]
- ADAR1 (two major isoforms of ADAR1, P150 and P110, named following their molecular weights, are yielded by different RNA splicings. The 150 kDa isoform, translated from exon 1a, is the full length protein that is mainly distributed in the cytosol. The 110 kDa isoform, coded by other alternative first exons and lacking the Z-DNA binding domains, is mainly located in the cell nucleus); Mus musculus [Wang 2011]
- ADAR1L (isoform); Homo sapiens [Weiden 2014]
- ADAR1S (isoform); Homo sapiens [Weiden 2014]
- ADAR2; Homo sapiens, Mus musculus, Rattus norvegicus [Lehmann 2000, Jacobs 2009, Yang 2010, Veliz 2003, Dawson 2004, Valente 2007, Desterro 2003, Källman 2003, Riedmann 2008, Hundley 2010, Samuel 2011, Phelps 2015, Li 2015]
- ADAR2 (ADAR2 lacks a part of the N-terminus region of ADAR1, upstream of its RNA binding domain, where ADAR1 contains two repeats of a Z-DNA binding motif); Homo sapiens [Cho 2003]
- ADAR2 deaminase; Homo sapiens [Tomaselli 2015]
- adenosine deaminase acting on RNA 1; Mus musculus [Qiu 2013]
- adenosine deaminase acting on RNA-1; Homo sapiens [Weiden 2014]
- APOBEC1 (catalytic component of an RNA-editing complex); Homo sapiens [Ikeda 2008]
- bADAR1a; Bos taurus [O'Connell 1998]
- CiADAR1; Ctenopharyngodon idella [Yang 2012]
- dADAR; Drosophila melanogaster [Palladino 2000]
- double-stranded RNA adenosine deaminase; Xenopus laevis [Hough 1994]
- double-stranded RNA-specific adenosine deaminase; Drosophila melanogaster [Palladino 2000]
- double-stranded RNA-specific adenosine deaminase 1; Equus caballus, Equus sp. [Tang 2015a, Tang 2015b]
- double-stranded-RNA-specific adenosine deaminase 1; Equus asinus asinus [Tang 2016]
- DRADA1; Homo sapiens [Herbert 1997]
- dsRAD; Xenopus laevis [Hough 1994]
- dsRNA adenosine deaminase; Homo sapiens [Herbert 1997]
- hADAR1; Homo sapiens [Schwartz 1999, Wong 2001]
- hADAR1a; Homo sapiens [O'Connell 1998]
- hADAR2; Homo sapiens [Macbeth 2007, Wong 2001]
- hADAR2-D; Homo sapiens [Macbeth 2005]

References:
[Hough 1994] Hough, R.F.; Bass, B.L. Purification of the Xenopus laevis double-stranded RNA adenosine deaminase (1994), J. Biol. Chem., 269, 9933-9939.
[Schwartz 1999] Schwartz, T.; Shafer, K.; Lowenhaupt, K.; Hanlon, E.; Herbert, A.; Rich, A. Crystallization and preliminary studies of the DNA-binding domain Za from ADAR1 complexed to left-handed DNA (1999), Acta Crystallogr. Sect. D, 55, 1362-1364.
[Wang 2011] Wang, Q. RNA editing catalyzed by ADAR1 and its function in mammalian cells (2011), Biochemistry (Moscow), 76, 900-911.
[Lehmann 2000] Lehmann, K.A.; Bass, B.L. Double-stranded RNA adenosine deaminases ADAR1 and ADAR2 have overlapping specificities (2000), Biochemistry, 39, 12875-12884.
[Jacobs 2009] Jacobs, M.M.; Fogg, R.L.; Emeson, R.B.; Stanwood, G.D. ADAR1 and ADAR2 expression and editing activity during forebrain development (2009), Dev. Neurosci., 31, 223-237.
[Yang 2010] Yang, L.; Zhao, L.; Gan, Z.; He, Z.; Xu, J.; Gao, X.; Wang, X.; Han, W.; Chen, L.; Xu, T.; Li, W.; Liu, Y. Deficiency in RNA editing enzyme ADAR2 impairs regulated exocytosis (2010), FASEB J., 24, 3720-3732.
[Yang 2012] Yang, C.; Su, J.; Li, Q.; Zhang, R.; Rao, Y. Identification and expression profiles of ADAR1 gene, responsible for RNA editing, in responses to dsRNA and GCRV challenge in grass carp (Ctenopharyngodon idella) (2012), Fish Shellfish Immunol., 33, 1042-1049.
[Veliz 2003] Veliz, E.A.; Easterwood, L.M.; Beal, P.A. Substrate analogues for an RNA-editing adenosine deaminase: mechanistic investigation and inhibitor design (2003), J. Am. Chem. Soc., 125, 10867-10876.
[Cho 2003] Cho, D.S.; Yang, W.; Lee, J.T.; Shiekhattar, R.; Murray, J.M.; Nishikura, K. Requirement of dimerization for RNA editing activity of adenosine deaminases acting on RNA (2003), J. Biol. Chem., 278, 17093-17102.
[Hartner 2004] Hartner, J.C.; Schmittwolf, C.; Kispert, A.; Müller, A.M.,; Higuchi, M.; Seeburg, P.H. Liver disintegration in the mouse embryo caused by deficiency in the RNA-editing enzyme ADAR1 (2004), J. Biol. Chem., 279, 4894-4902.
[Dawson 2004] Dawson, T.R.; Sansam, C.L.; Emeson, R.B. Structure and sequence determinants required for the RNA editing of ADAR2 substrates (2004), J. Biol. Chem., 279, 4941-4951.
[Valente 2007] Valente, L.; Nishikura, K. RNA binding-independent dimerization of adenosine deaminases acting on RNA and dominant negative effects of nonfunctional subunits on dimer functions (2007), J. Biol. Chem., 282, 16054-16061.
[Desterro 2003] Desterro, J.M.; Keegan, L.P.; Lafarga, M.; Berciano, M.T.; O'Connell, M.; Carmo-Fonseca, M. Dynamic association of RNA-editing enzymes with the nucleolus (2003), J. Cell Sci., 116, 1805-1818.
[Lehmann 1999] Lehmann, K.A.; Bass, B.L. The importance of internal loops within RNA substrates of ADAR1 (1999), J. Mol. Biol., 291, 1-13.
[Macbeth 2007] Macbeth, M.R.; Bass, B.L. Large-scale overexpression and purification of ADARs from Saccharomyces cerevisiae for biophysical and biochemical studies (2007), Methods Enzymol., 424, 319-331.
[O'Connell 1998] O'Connell, M.A.; Gerber, A.; Keegan, L.P. Purification of native and recombinant double-stranded RNA-specific adenosine deaminases (1998), Methods, 15, 51-62.
[Nie 2005] Nie, Y.; Ding, L.; Kao, P.N.; Braun, R.; Yang, J.H. ADAR1 interacts with NF90 through double-stranded RNA and regulates NF90-mediated gene expression independently of RNA editing (2005), Mol. Cell. Biol., 25, 6956-6963.
[Källman 2003] Källman, A.M.; Sahlin, M.; Ohman, M. ADAR2 A->I editing: site selectivity and editing efficiency are separate events (2003), Nucleic Acids Res., 31, 4874-4881.
[Ikeda 2008] Ikeda, T.; Ohsugi, T.; Kimura, T.; Matsushita, S.; Maeda, Y.; Harada, S.; Koito, A. The antiretroviral potency of APOBEC1 deaminase from small animal species (2008), Nucleic Acids Res., 36, 6859-6871.
[Galeano 2013] Galeano, F.; Rossetti, C.; Tomaselli, S.; Cifaldi, L.; Lezzerini, M.; Pezzullo, M.; Boldrini, R.; Massimi, L.; Di Rocco, C.M.; Locatelli, F.; Gallo, A. ADAR2-editing activity inhibits glioblastoma growth through the modulation of the CDC14B/Skp2/p21/p27 axis (2013), Oncogene, 32, 998-1009.
[XuFeng 2009] XuFeng, R.; Boyer, M.J.; Shen, H.; Li, Y.; Yu, H.; Gao, Y.; Yang, Q.; Wang, Q.; Cheng, T. ADAR1 is required for hematopoietic progenitor cell survival via RNA editing (2009), Proc. Natl. Acad. Sci. USA, 106, 17763-17768.
[Herbert 1997] Herbert, A.; Alfken, J.; Kim, Y.G.; Mian, I.S.; Nishikura, K.; Rich, A. A Z-DNA binding domain present in the human editing enzyme, double-stranded RNA adenosine deaminase (1997), Proc. Natl. Acad. Sci. USA, 94, 8421-8426.
[Wong 2002] Wong, S.K.; Lazinski, D.W. Replicating hepatitis delta virus RNA is edited in the nucleus by the small form of ADAR1 (2002), Proc. Natl. Acad. Sci. USA, 99, 15118-15123.
[Morse 2002] Morse, D.P.; Aruscavage, P.J.; Bass, B.L. RNA hairpins in noncoding regions of human brain and Caenorhabditis elegans mRNA are edited by adenosine deaminases that act on RNA (2002), Proc. Natl. Acad. Sci. USA, 99, 7906-7911.
[Gallo 2008] Gallo, A.; Galardi, S. A-to-I RNA editing and cancer: from pathology to basic science (2008), RNA Biol., 5, 135-139.
[Riedmann 2008] Riedmann, E.M.; Schopoff, S.; Hartner, J.C.; Jantsch, M.F. Specificity of ADAR-mediated RNA editing in newly identified targets (2008), RNA, 14, 1110-1118.
[Palladino 2000] Palladino, M.J.; Keegan, L.P.; O'Connell, M.A.; Reenan, R.A. dADAR, a Drosophila double-stranded RNA-specific adenosine deaminase is highly developmentally regulated and is itself a target for RNA editing (2000), RNA, 6, 1004-1018.
[Wong 2001] Wong, S.K.; Sato, S.; Lazinski, D.W. Substrate recognition by ADAR1 and ADAR2 (2001), RNA, 7, 846-858.
[Macbeth 2005] Macbeth, M.R.; Schubert, H.L.; Vandemark, A.P.; Lingam, A.T.; Hill, C.P.; Bass B.L. Inositol hexakisphosphate is bound in the ADAR2 core and required for RNA editing (2005), Science, 309, 1534-1539.
[Hundley 2010] Hundley, H.A.; Bass, B.L. ADAR editing in double-stranded UTRs and other noncoding RNA sequences (2010), Trends Biochem. Sci., 35, 377-383.
[Li 2009] Li, Z.; Wolff, K.C.; Samuel, C.E. RNA adenosine deaminase ADAR1 deficiency leads to increased activation of protein kinase PKR and reduced vesicular stomatitis virus growth following interferon treatment (2009), Virology, 396, 316-322.
[Samuel 2011] Samuel, C.E. Adenosine deaminases acting on RNA (ADARs) are both antiviral and proviral (2011), Virology, 411, 180-193.
[Qiu 2013] Qiu, W.; Wang, X.; Buchanan, M.; He, K.; Sharma, R.; Zhang, L.; Wang, Q.; Yu, J. ADAR1 is essential for intestinal homeostasis and stem cell maintenance (2013), Cell Death Dis., 4, e599.
[Weiden 2014] Weiden, M.D.; Hoshino, S.; Levy, D.N.; Li, Y.; Kumar, R.; Burke, S.A.; Dawson, R.; Hioe, C.E.; Borkowsky, W.; Rom, W.N.; Hoshino, Y. Adenosine deaminase acting on RNA-1 (ADAR1) inhibits HIV-1 replication in human alveolar macrophages (2014), PLoS ONE, 9, e108476.
[Tang 2015a] Tang, Y.D.; Na, L.; Fu, L.H.; Yang, F.; Zhu, C.H.; Tang, L.; Li, Q.; Wang, J.Y.; Li, Z.; Wang, X.F.; Li, C.Y.; Wang, X.; Zhou, J.H. Double-stranded RNA-specific adenosine deaminase 1 (ADAR1) promotes EIAV replication and infectivity (2015), Virology, 476, 364-371.
[Tang 2016] Tang, Y.D.; Zhang, X.; Na, L.; Wang, X.F.; Fu, L.H.; Zhu, C.H.; Wang, X.; Zhou, J.H. Double-stranded-RNA-specific adenosine deaminase 1 (ADAR1) is proposed to contribute to the adaptation of equine infectious anemia virus from horses to donkeys (2016), Arch. Virol., 161, 2667-2672 .
[Song 2016] Song, C.; Sakurai, M.; Shiromoto, Y.; Nishikura, K. Functions of the RNA editing enzyme ADAR1 and their relevance to human diseases (2016), Genes (Basel), 7, E129 .
[Tomaselli 2015] Tomaselli, S.; Galeano, F.; Alon, S.; Raho, S.; Galardi, S.; Polito, V.A.; Presutti, C.; Vincenti, S.; Eisenberg, E.; Locatelli, F.; Gallo, A. Modulation of microRNA editing, expression and processing by ADAR2 deaminase in glioblastoma (2015), Genome Biol., 16, 5 .
[George 2016] George, C.X.; Ramaswami, G.; Li, J.B.; Samuel, C.E. Editing of cellular self-RNAs by adenosine deaminase ADAR1 suppresses innate immune stress responses (2016), J. Biol. Chem., 291, 6158-6168 .
[Samuel 2019] Samuel, C.E. Adenosine deaminase acting on RNA (ADAR1), a suppressor of double-stranded RNA-triggered innate immune responses (2019), J. Biol. Chem., 294, 1710-1720 .
[Zhou 2019] Zhou, S.; Yang, C.; Zhao, F.; Huang, Y.; Lin, Y.; Huang, C.; Ma, X.; Du, J.; Wang, Y.; Long, G.; He, J.; Liu, C.; Zhang, P. Double-stranded RNA deaminase ADAR1 promotes the Zika virus replication by inhibiting the activation of protein kinase PKR (2019), J. Biol. Chem., 294, 18168-18180 .
[Gannon 2018] Gannon, H.S.; Zou, T.; Kiessling, M.K.; Gao, G.F.; Cai, D.; Choi, P.S.; Ivan, A.P.; Buchumenski, I.; Berger, A.C.; Goldstein, J.T.; Cherniack, A.D.; Vazquez, F.; Tsherniak, A.; Levanon, E.Y.; Hahn, W.C.; Meyerson, M. Identification of ADAR1 adenosine deaminase dependency in a subset of cancer cells (2018), Nat. Commun., 9, 5450 .
[Phelps 2015] Phelps, K.J.; Tran, K.; Eifler, T.; Erickson, A.I.; Fisher, A.J.; Beal, P.A. Recognition of duplex RNA by the deaminase domain of the RNA editing enzyme ADAR2 (2015), Nucleic Acids Res., 43, 1123-1132 .
[Wang 2015] Wang, X.; Vukovic, L.; Koh, H.R.; Schulten, K.; Myong, S. Dynamic profiling of double-stranded RNA binding proteins (2015), Nucleic Acids Res., 43, 7566-7576 .
[Li 2015] Li, Z.; Tian, Y.; Tian, N.; Zhao, X.; Du, C.; Han, L.; Zhang, H. Aberrant alternative splicing pattern of ADAR2 downregulates adenosine-to-inosine editing in glioma (2015), Oncol. Rep., 33, 2845-2852 .
[Liddicoat 2015] Liddicoat, B.J.; Piskol, R.; Chalk, A.M.; Ramaswami, G.; Higuchi, M.; Hartner, J.C.; Li, J.B.; Seeburg, P.H.; Walkley, C.R. RNA editing by ADAR1 prevents MDA5 sensing of endogenous dsRNA as nonself (2015), Science, 349, 1115-1120 .
[Dai 2016] Dai, L.; Liu, X.C.; Ye, S.; Li, H.W.; Chen, D.F.; Yu, X.J.; Huang, X.T.; Zhang, L.; Yang, F.; Yang, J.S.; Yang, W.J. The RNA-editing deaminase ADAR is involved in stress resistance of Artemia diapause embryos (2016), Stress, 19, 609-620 .
[Tang 2015b] Tang, Y.D.; Na, L.; Fu, L.H.; Yang, F.; Zhu, C.H.; Tang, L.; Li, Q.; Wang, J.Y.; Li, Z.; Wang, X.F.; Li, C.Y.; Wang, X.; Zhou, J.H. Double-stranded RNA-specific adenosine deaminase 1 (ADAR1) promotes EIAV replication and infectivity (2015), Virology, 476, 364-371 .